SynGO synapse annotation of Atp1a3
GO-CAM causal activity model. Organism: Rattus norvegicus.
Rationale: Confocal immunofluorescence staining of the calyx of Held and its axon from a P9 rat brainstem slice using the dye Alexa 488 showing the structure of the calyx terminal and the thick calyx axon. Afterwards the slice was fixed and labeled with antibodies against alpha3-NKA (ATP1A3, red) and vGluT1 (blue, a synaptic vesicle marker). Immunoreactivity for alpha3-NKA (red) was located presynaptically at the calyx of Held.. Experimental description: "Confocal immunofluorescence staining of the calyx of Held and its axon from a P9 rat brainstem slice..."

Annotated activities:
1. activity of Atp1a3 [PMID 17220883]
   occurs in: presynaptic membrane (part of calyx of Held) [PMID 17220883]

Gene products: Atp1a3